3-ADON (cpd35061) in ModelSEED biochemistry

formula C17H22O7, charge 0, mass 338.357; SMILES CC(=O)O[C@@H]1C[C@@]2(C)C3(CO3)[C@@H]1O[C@@H]1C=C(C)C(=O)[C@@H](O)[C@@]12CO; InChIKey ADFIQZBYNGPCGY-KLOHDQKESA-N

Synonyms: 3-acetyldeoxynivalenol

MetaCyc CPD-18419

Formed in:
- H2O + 3,15-acetyl-deoxynivalenol <=> Acetate + H+ + 3-ADON (rxn44352)
Consumed in:
- 3-ADON <=> DON (rxn47934)
- H2O + 3-ADON <=> Acetate + H+ + DON (rxn59988)